Reaction: (S)-1-hydroxy-N-methylcanadine,[reduced NADPH---hemoprotein reductase]:oxygen oxidoreductase (13-hydroxylating)
KEGG reaction R11688

Equation:
(S)-1-Hydroxy-cis-N-methylcanadine + [Reduced NADPH---hemoprotein reductase] + Oxygen <=> (13S,14R)-1,13-Dihydroxy-cis-N-methylcanadine + [Oxidized NADPH---hemoprotein reductase] + H2O

Compounds:
  H2O (C00001, H2O)
  Oxygen (C00007, O2)
  [Reduced NADPH---hemoprotein reductase] (C03024)
  [Oxidized NADPH---hemoprotein reductase] (C03161)
  (S)-1-Hydroxy-cis-N-methylcanadine (C21586, C21H24NO5)
  (13S,14R)-1,13-Dihydroxy-cis-N-methylcanadine (C21587, C21H24NO6)

Substrate-product pairs:
  (S)-1-Hydroxy-cis-N-methylcanadine / (13S,14R)-1,13-Dihydroxy-cis-N-methylcanadine (RC01552)

Pathways:
  Isoquinoline alkaloid biosynthesis (map00950)
  Metabolic pathways (map01100)
  Biosynthesis of secondary metabolites (map01110)

Modules:
  Noscapine biosynthesis, (S)-reticuline => noscapine (M00946)

Enzymes:
  (S)-1-hydroxy-N-methylcanadine 13-hydroxylase (EC 1.14.14.163)

Orthologs:
  (S)-1-hydroxy-N-methylcanadine 13-hydroxylase (CYP82X2, K22094)

References:
  Dang TT et al. Acetylation serves as a protective group in noscapine biosynthesis in opium poppy. Nat Chem Biol 11:104-6 (2015) PMID:25485687
